MNXR177814: cis-delta9-3-oxo-C28:1-[acyl-carrier protein] synthase

Reaction: O-[S-(7Z-hexacosenoylpantetheine)-4'-phosphoryl]-L-serine residue (MNXM11096) + Malonyl-acyl-carrierprotein- (MNXM731940) = O-[S-3-oxo-(9Z-octacosenoylpantetheine)-4'-phosphoryl]-L-serine residue (MNXM11099) + CO2 (MNXM13) + Holo-ACP-Synthases (MNXM527166)
Not balanced or not checked.
Compounds:
- O-[S-(7Z-hexacosenoylpantetheine)-4'-phosphoryl]-L-serine residue (MNXM11096; chebi:87860), C40H73N3O9PS*2, charge -1, SMILES [*]N[C@@H](COP(=O)([O-])OCC(C)(C)[C@@H](O)C(=O)NCCC(=O)NCCSC(=O)CCCCC/C=C\CCCCCCCCCCCCCCCCCC)C([*])=O
- Malonyl-acyl-carrierprotein- (MNXM731940; seedM:cpd11492)
- O-[S-3-oxo-(9Z-octacosenoylpantetheine)-4'-phosphoryl]-L-serine residue (MNXM11099; chebi:87861), C42H75N3O10PS*2, charge -1, SMILES [*]N[C@@H](COP(=O)([O-])OCC(C)(C)[C@@H](O)C(=O)NCCC(=O)NCCSC(=O)CC(=O)CCCCC/C=C\CCCCCCCCCCCCCCCCCC)C([*])=O
- CO2 (MNXM13; chebi:16526), CO2, charge 0, SMILES O=C=O
- Holo-ACP-Synthases (MNXM527166; seedM:cpd27255)
EC numbers: 2.3.1.41 (beta-ketoacyl-[acyl-carrier-protein] synthase I)

The same reaction in each source database:
- ModelSEED rxn26591 (cis-delta9-3-oxo-C28:1-[acyl-carrier protein] synthase; RXN1G-218.c): Malonyl-acyl-carrierprotein- + a cis-delta7-C26:1-[acp] = CO2 + Holo-ACP-Synthases + a cis-delta9-3-oxo-C28:1-[acp]
- ModelSEED rxn38584 (cis-delta9-3-oxo-C28:1-[acyl-carrier protein] synthase; RXN1G-218.e): Malonyl-acyl-carrierprotein- + a cis-delta7-C26:1-[acp] = CO2 + Holo-ACP-Synthases + a cis-delta9-3-oxo-C28:1-[acp]
